Acyl-coenzyme A synthetase ACSM2B, mitochondrial (ACSM2B, UniProt Q68CK6)

Organism: Homo sapiens
Cofactors: Magnesium
EC: 6.2.1.2

Reactions catalysed:
Phenylacetic acid + Adenosine triphosphate + Coenzyme A => Phenylacetyl-CoA + Pyrophosphate + Adenosine monophosphate
Valproic acid + Adenosine triphosphate + Coenzyme A => Valproic acid CoA + Adenosine monophosphate + Pyrophosphate

Function:
Has medium-chain fatty acid:CoA ligase activity with broad substrate specificity (in vitro). Acts on acids from C(4) to C(11) and on the corresponding 3-hydroxy- and 2,3- or 3,4-unsaturated acids (in vitro).